# Adenomatous Polyposis Coli
Organism: Homo sapiens
Source: DisGeNet, disease

Members (16):
- AKT1, APC, CD44, CYP26A1, EGFR, F5, FMO3, GREM1, ITIH4, LRG1, MCC, MSH3, MUTYH, NTHL1, PTGS2, SOD2